Relations of Homo sapiens ZP3 in Comparative Toxicogenomics Database, through Pathway Commons

ZP3 is affected by 2,3,7,8-tetrachlorodibenzodioxine [PMID 29704546]; 5-azacytidine [PMID 20823114]; Arsenic [PMID 25304211]; CH-223191 [PMID 29704546]; S-(1,2-dichlorovinyl)-L-cysteine [PMID 35811015]; aflatoxin B1 [PMID 21641981, 22100608, 30157460]; all-trans-retinoic acid [PMID 23724009, 33167477]; aristolochic acid A [PMID 33212167]; benzo[a]pyrene [PMID 27901495]; benzo[a]pyrene diol epoxide I [PMID 20382639]; bis(2-chloroethyl) sulfide [PMID 25102026]; ethylparaben [PMID 37690743]; hydrogen peroxide [PMID 21179406]; lipopolysaccharide [PMID 35811015]; ozone [PMID 28652203]; paracetamol [PMID 26690555, 33387578]; rotenone [PMID 29955902]; sulforaphane [PMID 31838189]; temozolomide [PMID 31758290]; triclosan [PMID 30510588]; valproic acid [PMID 29154799].